Data on one enzyme class from the literature (BRENDA) (part 2 of 7)

Substrates and products:
- HemJ is functionally coupled with the enzyme; Synechocystis sp. PCC 6803 [Skotnicova 2018]
- a nonnatural type I isomer of harderoporphyrinogen is also a substrate of CPO, no activity with 13-ethyl harderoporphyrinogen-III, substrate specificity with vinylic porphyrinogen derivatives, harderoporphyrinogen derivatives, and reaction mechanism, detailed overview; Gallus gallus [Lash 2010]
- no activity of HemF with protoporphyrinogen-IX and coporphyrinogen-III; Escherichia coli [Breckau 2003]
- no activity with S-adenosylmethionine or without O2; Plasmodium falciparum [Nagaraj 2010]
- no anaerobic activity is detected using NADP+ and S-adenosylmethionine; Saccharomyces cerevisiae [Labbe 1997]
- pentacarboxylate porphyrinogens 5abc, 5abd, and 5acd are not metabolized; Homo sapiens [Cooper 2005a]
- porphyrinogen 3,3'-[13,17-bis(carboxymethyl)-3,8,12,18-tetramethyl-5,10,15,20,22,24-hexahydroporphyrin-2,7-diyl]dipropanoic acid proves to be a relatively poor substrate for CPO compared to the natural substrate coproporphyrinogen-III, and only the A ring propionate moiety is processed to a significant extent; Gallus gallus [Lash 2011]
- porphyrinogen 3,3'-[13,17-bis(carboxymethyl)-3,8,12,18-tetramethyl-5,10,15,20,22,24-hexahydroporphyrin-2,7-diyl]dipropanoic acid proves to be a relatively poor substrate for CPO compared to the natural substrate coproporphyrinogen-III, and only the A ring propionate moiety is processed to a significant extent. Substrate recognition and catalysis, overview; Homo sapiens [Lash 2011]
- substrate specificity with diverse coproporphyrinogen-derived compounds, overview, alterations of substituents involved in secondary binding interactions have a comparable affect to modifying the side chain that undergoes degradation at the catalytic site, no hyroxylated products; Gallus gallus [Lash 2002b]
- substrate specificity with diverse coproporphyrinogen-derived compounds, overview, alterations of substituents involved in secondary binding interactions have a comparable affect to modifying the side chain that undergoes degradation at the catalytic site, porphyrinogen carboxylic acids are unstable, no hyroxylated products; Euglena gracilis [Lash 2002b]
- the 17-ethyl analogue of harderoporphyrinogen-III, but not its 13-ethyl isomer, is an excellent substrate for the enzyme in accord with a proposed model for the active site of the enzyme. Harderoporphyrinogen-VII, the monovinyl intermediate in the metabolism of coproporphyrinogen-IV, is an equally good substrate; Homo sapiens, Saccharomyces cerevisiae [Lash 2010]
- 17-(3-carboxypropyl)-5,10,15,20,22,24-hexahydro-3,7,13,18-tetramethyl-21H,23H-porphine-2,8,12-tripropanoic acid + O2 -> ? + CO2 (generates a vinyl group on ring-A); Euglena gracilis [Robinson 1985]
- 17-ethyl harderoporphyrinogen-III + O2 + 2 H+ -> ?; Gallus gallus [Lash 2010]
- 17-ethylharderoporphyrinogen-III + O2 + 2 H+ -> 17-ethylprotoporphyrinogen-IX + 2 CO2 + 2 H2O; Homo sapiens, Saccharomyces cerevisiae [Lash 2010]
- 2,4-bis-(beta-hydroxypropionic acid) deuteroporphyrinogen IX + O2 -> protoporphyrinogen IX + CO2 (one sixth of the rate compared to coproporhyrinogen-III); Bos taurus [Yoshinaga 1980b]
- 2-beta-hydroxypropionic acid-4-propionic acid deuteroporphyrinogen IX + O2 -> protoporphyrinogen IX + CO2 (80% of the activity compared to coproporphyrinogen-III); Bos taurus [Yoshinaga 1980b]
- 2-propionic acid-4-beta-hydroxypropionic acid deuteroporphyrinogen IX + O2 -> protoporphyrinogen IX + CO2 (8% of the activity compared to coproporphyrinogen-III); Bos taurus [Yoshinaga 1980b]
- 3-[7,13-di(2-carboxy-ethyl)-17-benzyl-3,8,12,18-tetramethyl-porphyrinogen-2-yl]-propionic acid + O2 -> 3-[7-vinyl-13-(2-carboxy-ethyl)-17-benzyl-3,8,12,18-tetramethyl-porphyrinogen-2-yl]-propionic acid + CO2; Gallus gallus [Jones 2002]
- 3-[7,13-di(2-carboxy-ethyl)-17-ethyl-3,8,12,18-tetramethyl-porphyrinogen-2-yl]-propionic acid + O2 -> 3-[7-vinyl-13-(2-carboxy-ethyl)-17-ethyl-3,8,12,18-tetramethyl-porphyrinogen-2-yl]-propionic acid + 3-[7,13-divinyl-17-ethyl-3,8,12,18-tetramethyl-porphyrinogen-2-yl]-propionic acid + CO2; Homo sapiens [Morgenthaler 2008]
- 3-[7,17-di(2-carboxy-ethyl)-13-benzyl-3,8,12,18-tetramethyl-porphyrinogen-2-yl]-propionic acid + O2 -> 3-[7-vinyl-17-(2-carboxy-ethyl)-13-benzyl-3,8,12,18-tetramethyl-porphyrinogen-2-yl]-propionic acid + CO2; Gallus gallus [Jones 2002]
- 3-[7,17-di(2-carboxy-ethyl)-13-ethyl-3,8,12,18-tetramethyl-porphyrinogen-2-yl]-propionic acid + O2 -> 3-[7-vinyl-17-(2-carboxy-ethyl)-13-ethyl-3,8,12,18-tetramethyl-porphyrinogen-2-yl]-propionic acid + CO2; Homo sapiens [Morgenthaler 2008]
- 3-[7-(2-carboxy-ethyl)-13,17-di-tert-butyl-3,8,12,18-tetramethyl-porphyrinogen-2-yl]-propionic acid + O2 -> 3-[7-vinyl-13,17-di-tert-butyl-3,8,12,18-tetramethyl-porphyrinogen-2-yl]-propionic acid + CO2; Gallus gallus [Jones 2002]
- 3-[7-(2-carboxy-ethyl)-13,17-dibutyl-3,8,12,18-tetramethyl-porphyrinogen-2-yl]-propionic acid + O2 -> 3-[7-vinyl-13,17-dibutyl-3,8,12,18-tetramethyl-porphyrinogen-2-yl]-propionic acid + CO2; Homo sapiens [Morgenthaler 2008]
- 3-[7-(2-carboxy-ethyl)-13,17-diethyl-3,8,12,18-tetramethyl-porphyrinogen-2-yl]-propionic acid + O2 -> 3-[7-vinyl-13,17-diethyl-3,8,12,18-tetramethyl-porphyrinogen-2-yl]-propionic acid + CO2; Gallus gallus, Homo sapiens [Jones 2002, Morgenthaler 2008]
- 3-[7-(2-carboxy-ethyl)-13,17-diisopropyl-3,8,12,18-tetramethyl-porphyrinogen-2-yl]-propionic acid + O2 -> 3-[7-vinyl-13,17-diisopropyl-3,8,12,18-tetramethyl-porphyrinogen-2-yl]-propionic acid + CO2; Gallus gallus [Jones 2002]
- 3-[7-(2-carboxy-ethyl)-13,17-dipropyl-3,8,12,18-tetramethyl-porphyrinogen-2-yl]-propionic acid + O2 -> 3-[7-vinyl-13,17-dipropyl-3,8,12,18-tetramethyl-porphyrinogen-2-yl]-propionic acid + CO2; Homo sapiens [Morgenthaler 2008]
- 3-[7-(2-carboxy-ethyl)-3,8,12,13,17,18-hexamethyl-porphyrinogen-2-yl]-propionic acid + O2 -> 3-[7-vinyl-3,8,12,13,17,18-hexamethyl-porphyrinogen-2-yl]-propionic acid + CO2; Gallus gallus [Jones 2002]
- 3-[7-(2-carboxy-ethyl)-3,8,12,13,17,18-hexamethyl-porphyrinogen-2-yl]-propionic acid + O2 -> 3-[7-vinyl-3,8,12,13,17,18-hexamethyl-porphyrinogen-2-yl]-propionic acid + CO2 + CO2; Homo sapiens [Morgenthaler 2008]
- 3-[7-vinyl-17-(2-carboxy-ethyl)-13-benzyl-3,8,12,18-tetramethyl-porphyrinogen-2-yl]-propionic acid + O2 -> 3-[2,7-divinyl-13-benzyl-3,8,12,18-tetramethyl-porphyrinogen-17-yl]-propionic acid + CO2; Gallus gallus [Jones 2002]
- 4,4'-[7,12-bis(2-carboxyethyl)-3,8,13,17-tetramethyl-5,10,15,20,22,24-hexahydroporphyrin-2,18-diyl]dibutanoic acid + O2 + 2 H+ -> ? + 2 CO2 + 2 H2O (product: major product is a monovinylporphyrinogen, but some divinyl product is also generated. The incubation products are converted into the corresponding porphyrin methyl esters, and characterized by proton NMR spectroscopy and mass spectrometry); Gallus gallus [Lash 2011]
- 4,4'-[7,12-bis(2-carboxyethyl)-3,8,13,17-tetramethyl-5,10,15,20,22,24-hexahydroporphyrin-2,18-diyl]dibutanoic acid + O2 + 2 H+ -> ? + 2 CO2 + 2 H2O (product: major product is a monovinylporphyrinogen, but some divinyl products are also generated. The incubation products are converted into the corresponding porphyrin methyl esters, and characterized by proton NMR spectroscopy and mass spectrometry); Homo sapiens [Lash 2011]
- 5,10,15,20,22,24-hexahydro-3,7,13,18-tetramethyl-21H,23H-porphine-2,8,12,17-tripropanoic acid 17-methyl ester + O2 -> ? + CO2 (very poor substrate); Euglena gracilis [Robinson 1985]
- coproporphyrinogen III + O2 + 2 H+ -> protoporphyrinogen IX + 2 CO2 + 2 H2O (recombinant Sll1185 shows CPO activity under both aerobic and anaerobic conditions); Synechocystis sp. [Goto 2010]
- coproporphyrinogen III + O2 + 2 H+ -> protoporphyrinogen-IX + 2 CO2 + 2 H2O; Arabidopsis thaliana [Pratibha 2017]
- coproporphyrinogen III + O2 + 2 H+ -> protoporphyrinogen-IX + 2 CO2 + 2 H2O (two oxidative decarboxylations sequentially to give a monovinylporphyrinogen intermediate Regiospecific generation of harderoporphyrinogen as an intermediate by first converting the A ring side chain to a vinyl unit. Type isomers of coproporphyrinogen, overview); Saccharomyces cerevisiae [Lash 2010]
- coproporphyrinogen III + O2 + 2 H+ -> protoporphyrinogen-IX + 2 CO2 + 2 H2O (two oxidative decarboxylations sequentially to give a monovinylporphyrinogen intermediate. Regiospecific generation of harderoporphyrinogen as an intermediate by first converting the A ring side chain to a vinyl unit. Type isomers of coproporphyrinogen, overview); Homo sapiens [Lash 2010]
- coproporphyrinogen-III + ? -> protoporphyrinogen-IX + ?; Homo sapiens [Wang 2008]
- coproporphyrinogen-III + O2 + 2 H+ -> harderoporphyrinogen + CO2 + 2 H2O; Homo sapiens [Gitter 2006, Stephenson 2007a]
- coproporphyrinogen-III + O2 + 2 H+ -> protoporphyrinogen-IX + 2 CO2 + 2 H2O; Gallus gallus, Homo sapiens, Escherichia coli [Al-Hazimi 1987, Stephenson 2005, Layer 2005, Cooper 2005a, Sinha 2006, Akagi 2006, Schmitt 2005, Gitter 2006, Stephenson 2007a, Morgenthaler 2008, Bjoerkman 2006, Heyer 2006b, Li 2009, Stephenson 2007b]
- coproporphyrinogen-III + O2 + 2 H+ -> protoporphyrinogen-IX + 2 CO2 + 2 H2O (Arg400, Arg262 and Arg401 are active amino acids critical for substrate binding and/or catalysis, Arg262 and 401 may coordinate carboxylate groups of coproporphyrinogen-III, while Asp400 may initiate deprotonation of substrate, resulting in oxidative decarboxylation); Homo sapiens [Stephenson 2007a]
- coproporphyrinogen-III + O2 + 2 H+ -> protoporphyrinogen-IX + 2 CO2 + 2 H2O (O2 is added to the (preferentially deprotonated) pyrrole substrate (yielding a hydroperoxide, which then abstracts a proton from the reactive propionate substituent), the reaction may then proceed through HO2- elimination, followed by decarboxylation); Homo sapiens [Silva 2008]
- coproporphyrinogen-III + O2 + 2 H+ -> protoporphyrinogen-IX + 2 CO2 + 2 H2O (sixths enzyme in heme biosynthetic pathway); Rattus sp., Mus musculus, Saccharomyces cerevisiae [Sorianello 2000, Yoshinaga 1997, Bogard 1989, Zagorec 1988]
- coproporphyrinogen-III + O2 + 2 H+ -> protoporphyrinogen-IX + 2 CO2 + 2 H2O (small amount of the monovinyl intermediate); Homo sapiens [Cooper 2005b]
- coproporphyrinogen-III + O2 + 2 H+ => protoporphyrinogen-IX + 2 CO2 + 2 H2O (CPO converts coproporphyrinogen III to protoporphyrinogen IX through harderoporphyrinogen IX); Homo sapiens [Wang 2008]
- coproporphyrinogen-III + O2 + 2H+ -> protoporphyrinogen IX + 2 CO2 + 2 H2O; Homo sapiens [Silva 2008]
- coproporphyrinogen-III + O2 + 2H+ -> protoporphyrinogen IX + 2 CO2 + 2 H2O (CPO catalyzes the conversion of coproporphyrinogen-III to protoporphyrinogen-IX, a divinyl product, via two sequential oxidative decarboxylations of the A and B ring propionates); Homo sapiens [Stephenson 2007a]
- coproporphyrinogen-III + O2 -> protoporphyrinogen-IX + 2 CO2 + 2 H2O (O2-dependent enzyme Hem13p); Saccharomyces cerevisiae [Phillips 2004]
- coproporphyrinogen-III + O2 -> protoporphyrinogen-IX + CO2 + H2O; Homo sapiens, Escherichia coli, Glycine max, Arabidopsis thaliana [Susa 2002, Macieira 2003, Wiman 2002, Santana 2002]
- coproporphyrinogen-III + O2 -> protoporphyrinogen-IX + CO2 + H2O (HemF is absolutely dependent on oxygen); Escherichia coli [Breckau 2003]
- coproporphyrinogen-III + O2 -> protoporphyrinogen-IX + CO2 + H2O (conversion of 2 propionate groups to 2 vinyl groups by oxidative decarboxylation); Gallus gallus [Jones 2004]
- coproporphyrinogen-III + O2 -> protoporphyrinogen-IX + CO2 + H2O (coproporphyrinogen analogues with modified propionate side chains bearing methyl substitutents are moderate substrates for the enzyme giving divinylic products, overview); Euglena gracilis [Lash 2002b]
- coproporphyrinogen-III + O2 -> protoporphyrinogen-IX + CO2 + H2O (coproporphyrinogen conversion via tripropionate intermediate harderoporphyrinogen, selective conversion of propionate residues at the A and B rings into vinyl moieties by oxidation and decarboxylation resulting in a trivinylic compound); Gallus gallus [Lash 2002a]
- coproporphyrinogen-III + O2 -> protoporphyrinogen-IX + CO2 + H2O (sequential oxidative decarboxylations at the A and B rings, synthetic coproporphyrinogen analogues with modified methylated propionate side chains are moderate substrates for the enzyme giving divinylic products, overview); Gallus gallus [Lash 2002b]
- coproporphyrinogen-IV + O2 -> ? (synthetic coproporphyrinogen analogues with modified propionate side chains); Gallus gallus, Euglena gracilis [Lash 2002b]
- coproporphyrinogen-IV + O2 -> protoporphyrinogen-XIII + 2 CO2 + 2 H2O; Gallus gallus [Al-Hazimi 1987]
- coproporphyrinogen-IV + O2 -> protoporphyrinogen-XIII + 2 CO2 + 2 H2O (monovinyl intermediate that accumulates before being converted to an isomer); Homo sapiens [Cooper 2005b]
- harderoporphyrinogen + O2 + 2 H+ -> protoporphyrinogen + CO2 + H2O (substrate undergoes only the second decarboxylation); Homo sapiens [Stephenson 2007b]
- harderoporphyrinogen + O2 + 2 H+ -> protoporphyrinogen-IX + CO2 + 2 H2O; Homo sapiens [Gitter 2006, Stephenson 2007a]
- harderoporphyrinogen + O2 + H+ <=> protoporphyrinogen IX + CO2 + H2O2; Rattus sp., Homo sapiens [Elder 1978c, Stephenson 2007a]
- harderoporphyrinogen + O2 -> protoporphyrinogen IX + CO2 + H2O2; Homo sapiens [Schmitt 2005, Stephenson 2007a]
- harderoporphyrinogen-III + O2 + 2 H+ -> ?; Gallus gallus [Lash 2010]
- harderoporphyrinogen-IV + O2 + 2 H+ -> ?; Gallus gallus [Lash 2010]
- harderoporphyrinogen-VII + O2 + 2 H+ -> ? (a monovinyl intermediate in the metabolism of coproporphyrinogen-IV); Gallus gallus [Lash 2010]
- harderoporphyrinogen-VII + O2 + 2 H+ -> ? + 2 CO2 + 2 H2O; Homo sapiens, Saccharomyces cerevisiae [Lash 2010]
- isoharderoporphyrinogen + O2 + 2 H+ -> ? (very low activity); Gallus gallus [Lash 2010]
- isoharderoporphyrinogen + O2 + 2 H+ -> ? + 2 CO2 + 2 H2O; Homo sapiens, Saccharomyces cerevisiae [Lash 2010]
- mesoporphyrinogen-VI + O2 + 2 H+ -> protoaetioporphyrin + 2 CO2 + 2 H2O; Homo sapiens [Stephenson 2007a]
- mesoporphyrinogen-VI + O2 + 2 H+ <=> protoaetioporphyrin + 2 CO2 + 2 H2O; Homo sapiens [Stephenson 2007a]
- mesoporphyrinogen-VI + O2 + H+ -> ? + CO2 + H2O (substrate undergoes only the first oxidative decarboxylation); Homo sapiens [Stephenson 2007b]
- mesoproporphyrinogen-VI + O2 -> ? (synthetic coproporphyrinogen analogues with modified propionate side chains); Gallus gallus, Euglena gracilis [Lash 2002b]
- pentacarboxylate porphyrinogen 5dab + O2 -> dehydroisocoproporphyrinogen (poorer substrate than coproporphyrinogen-III); Homo sapiens [Cooper 2005a]
- protoporphyrinogen-IX + O2 -> protoporphyrin IX + CO2 (capacity to oxidize not only coproporphyrinogen-III but also protoporphyrinogen-IX); Escherichia coli [Narita 1999]

Cofactors:
- enzyme contains a covalently bound porphyrin compound; Escherichia coli [Macieira 2003]
- ATP; Chromatium sp. [Tait 1972]
- ATP (only for anaerobic activity, optimal activity at 2 mM); Saccharomyces cerevisiae [Poulson 1974]
- ATP (strictly required for anaerobic enzyme); Cereibacter sphaeroides [Tait 1976, Tait 1972]
- NAD+ (only anaerobic activity, 30% of the activity compared to NADP+); Saccharomyces cerevisiae [Poulson 1974]
- NAD+ (only anaerobic enzyme, slightly less active than NADP+); Cereibacter sphaeroides [Tait 1976]
- NADP+ (only anaerobic enzyme, maximum activity together with NADH); Cereibacter sphaeroides, Chromatium sp. [Tait 1976, Tait 1972]
- NADP+ (strong specificity for anaerobic oxidation); Saccharomyces cerevisiae [Poulson 1974]

Metals and ions:
- 30% activation of aerobic oxidation by divalent ions; Saccharomyces cerevisiae [Poulson 1974]
- metal ions Cu2+, Mg2+, Mn2+, Fe2+ and Zn2+ at up to 0.500 mM concentration have no effect on CPO activity; Plasmodium falciparum [Nagaraj 2010]
- no metal content; Homo sapiens, Bos taurus [Martasek 1997, Medlock 1996, Yoshinaga 1980a]
- Ca2+ (50% activation of anaerobic enzyme at 5 mM); Saccharomyces cerevisiae [Poulson 1974]
- Co2+ (activation up to 0.1 mM, beyond inhibitory); Nicotiana tabacum [Hsu 1970]
- Co2+ (optimal activation only for anaerobic enzyme at 0.1 mM); Saccharomyces cerevisiae [Poulson 1974]
- Cu2+ (0.06 atom per enzyme); Bos taurus [Yoshinaga 1997]
- Cu2+ (1.05 atoms per enzyme); Mus musculus [Yoshinaga 1997, Kohno 1996]
- Cu2+ (about 0.03 mol per mol of polypeptide for both enzyme forms); Escherichia coli [Macieira 2003]
- Fe2+ (0.07-0.14 atom per enzyme); Bos taurus [Yoshinaga 1997]
- Fe2+ (0.09-1.25 mol per mol of polypeptide for the recombinant wild-type enzyme, 0.2 mol per mol of polypeptide for the selenomethionine-labeled variant); Escherichia coli [Macieira 2003]
- Fe2+ (2 atoms per native molecule); Saccharomyces cerevisiae [Camadro 1986]
- Fe2+ (enhanced activity by increasing concentrations up to 0.5 mM, beyond inhibitory); Nicotiana tabacum [Hsu 1970]
- Fe2+ (optimal activation only for anaerobic enzyme at 0.1 mM); Saccharomyces cerevisiae [Poulson 1974]
- Fe2+ (trace amounts); Mus musculus [Yoshinaga 1997, Kohno 1996]
- Fe3+ (80% activation of anaerobic enzyme at 0.5 mM); Saccharomyces cerevisiae [Poulson 1974]
- Mg2+ (50% activation of anaerobic enzyme at 5 mM); Saccharomyces cerevisiae [Poulson 1974]
- Mn2+ (activation up to 0.1 mM, beyond inhibitory); Nicotiana tabacum [Hsu 1970]
- Mn2+ (is added to the assay at 10 mM); Homo sapiens, Synechocystis sp. [Aurizi 2009, Goto 2010]
- Mn2+ (optimal activation only for anaerobic enzyme at 0.2 mM); Saccharomyces cerevisiae [Poulson 1974]
- Mn2+ (required, bound to the enzyme, stimulates, restores the enzyme inactivated by metal chelators, coordinated by residues His96, His106, His145, and His175); Escherichia coli [Breckau 2003]

Activators (+):
- 2-mercaptoethanol (slight activation); Bos taurus [Yoshinaga 1997, Yoshinaga 1980a]
- cardiolipin (2.2fold activation at 0.5 mg/ml); Bos taurus [Yoshinaga 1980a]
- DTT (slight activation); Bos taurus [Yoshinaga 1997, Yoshinaga 1980a]
- L-alpha-lysophosphatidylcholine (4.4fold activation at 0.5 mg/ml); Bos taurus [Yoshinaga 1980a]
- L-alpha-lysophosphatidylethanolamine (3.4fold activation at 0.5 mg/ml); Bos taurus [Yoshinaga 1980a]
- L-alpha-phosphatidyl-DL-glycerol (2.7fold activation at 0.5 mg/ml); Bos taurus [Yoshinaga 1980a]
- L-alpha-phosphatidyl-L-serine (2.8fold activation at 0.5 mg/ml); Bos taurus [Yoshinaga 1980a]
- L-alpha-phosphatidylcholine (3.8fold activation at 0.5 mg/ml); Bos taurus [Yoshinaga 1980a]
- L-alpha-phosphatidylcholine (activation in sonicated mitochondria up to 150%); Rattus sp. [Sorianello 2000]
- L-alpha-Phosphatidylethanolamine (3.9fold activation at 0.5 mg/ml); Bos taurus [Yoshinaga 1980a]
- L-methionine (maximal activity at 0.5 mM); Cereibacter sphaeroides [Tait 1972]
- L-methionine (strictly required for anaerobic oxidation, optimal activation at 5 mM); Saccharomyces cerevisiae [Poulson 1974]
- lecithin (1.7fold activation); Saccharomyces cerevisiae [Camadro 1986]
- lecithin (2fold activation); Mus musculus [Yoshinaga 1997]
- lecithin (lowers Km, increases Vmax); Mus musculus [Bogard 1989]
- Lipids (bovine liver lipids, 3.6fold activation at 1 mg/ml); Bos taurus [Yoshinaga 1980a]
- methotrexate (causes a 3fold accumulation of CPO at both the mRNA and protein levels); Homo sapiens [Sinha 2006]
- Non-ionic detergents; Mus musculus [Bogard 1989]
- Non-ionic detergents (2-4fold activation); Bos taurus [Yoshinaga 1997]
- Non-ionic detergents (2.5fold activation); Saccharomyces cerevisiae [Camadro 1986]
- Non-ionic detergents (2fold activation); Mus musculus [Yoshinaga 1997]
- oxygen; Kluyveromyces lactis [Blanco 2005]
- oxygen levels of hemF protein are much higher in cells grown aerobically than in anaerobically grown cells, amount correlates with gene dosage; Cereibacter sphaeroides [Zeilstra-Ryalls 2006]
- phosphatidate (2.3fold activation at 0.5 mg/ml); Bos taurus [Yoshinaga 1980a]
- phosphatidate (activation in sonicated mitochondria up to 150%); Rattus sp. [Sorianello 2000]
- phosphatidyl glycerol (activation in intact and sonicated mitochondria up to 135%); Rattus sp. [Sorianello 2000]
- Phospholipids (2-4fold activation); Bos taurus [Yoshinaga 1997]
- Phospholipids (effective in decreasing the amount of intermediate accumulation, oxidation of 2,4-bis(beta-hydroxypropionic acid) deuteroporphyrinogen IX not activated); Bos taurus [Yoshinaga 1980b]
- pyruvate (50% activation at 50 mM); Saccharomyces cerevisiae [Poulson 1974]
- S-adenosyl-L-methionine (can replace NADP+-NADH in anaerobic reaction); Chromatium sp. [Tait 1972]
- Triton X-100 (concentration-dependent activation up to 2.8fold); Rattus sp., Bos taurus [Sorianello 2000, Yoshinaga 1980a]
- Tween 20 (2.4 fold activation at 0.2%, v/v); Bos taurus [Yoshinaga 1980a]
- Tween 20 (concentration-dependent activation up to 152%); Rattus sp. [Sorianello 2000]
- Tween 40 (2.2fold activation at 0.2%, v/v); Bos taurus [Yoshinaga 1980a]
- Tween 60 (2.3fold activation at 0.2%, v/v); Bos taurus [Yoshinaga 1980a]
- Tween 80 (2fold activation at 0.2%, v/v); Bos taurus [Yoshinaga 1980a]
- Tween 85 (1.8 fold activation at 0.2%, v/v); Bos taurus [Yoshinaga 1980a]

Enzyme: EC 1.3.3.3: coproporphyrinogen oxidase.

References:
[Sorianello 2000] Sorianello, E.M.; Mazzetti, M.B. Function and structure of rat hepatic coproporphyrinogen oxidase (2000), Comp. Biochem. Physiol. B, 127, 155-164.
[Jones 2002] Jones, M.A.; He, J.; Lash, T.D. Kinetic studies of novel di- and tri-propionate substrates for the chicken red blood cell enzyme coproporphyrinogen oxidase (2002), J. Biochem., 131, 201-205.
[Narita 1999] Narita, S.; Taketani, S.; Inokuchi, H. Oxidation of protoporphyrinogen IX in Escherichia coli is mediated by the aerobic coproporphyrinogen oxidase (1999), Mol. Gen. Genet., 261, 1012-1020.
[Martasek 1997] Martasek, P.; Camadro, J.M.; Raman, R.S.; Lecomte, M.C.; Le Caer, J.P.; Demeler, B.; Grandchamp, B.; Labbe, P. Human coproporphyrinogen oxidase. Biochemical characterization of recombinant normal and R231W mutated enzymes expressed in E. coli as soluble, catalytically active homodimers (1997), Cell. Mol. Biol., 43, 47-58.
[Yoshinaga 1997] Yoshinaga, T. Purification and properties of coproporphyrinogen III oxidase from bovine liver (1997), Methods Enzymol., 281, 355-367.
[Medlock 1996] Medlock, A.E.; Dailey, H.A. Human coproporphyrinogen oxidase is not a metalloprotein (1996), J. Biol. Chem., 271, 32507-32510.
[Kohno 1996] Kohno, H.; Furukawa, T.; Tokunaga, R.; Taketani, S.; Yoshinaga, T. Mouse coprophorphyrinogen oxidase is a copper-containing enzyme: expression in E. coli and site-directed mutagenesis (1996), Biochim. Biophys. Acta, 1292, 156-162.
[Bogard 1989] Bogard, M.; Camadro, J.M.; Labbe, P. Purification and properties of mouse liver coproporphyrinogen oxidase (1989), Eur. J. Biochem., 181, 417-421.
[Zagorec 1988] Zagorec, M.; Buhler, J.M.; Treich, I.; Keng, T.; Guarente, L.; Labbe-Bois, R. Isolation, sequence, and regulation by oxygen of the yeast hem13 gene coding for coproporphyrinogen oxidase (1988), J. Biol. Chem., 263, 9718-9724.
[Al-Hazimi 1987] Al-Hazimi, H.M.G.; Jackson, A.H.; Knight, D.W.; Lash, T.D. Synthetic and biosynthetic studies of porphyrins. Part 7. The Action of coproporphyrinogen oxidase on coproporphyrinogen-IV: Syntheses of protoporphyrin-XII, mesoporphyrin XIII, and related tricarboxylic porphyrins (1987), J. Chem. Soc. Perkin Trans. I, 1987, 265-276.
[Camadro 1986] Camadro, J.M.; Chambon, H.; Jolles, J.; Labbe, P. Purification and properties of coproporphyrinogen oxidase from yeast Saccharomyces cerevisiae (1986), Eur. J. Biochem., 156, 579-587.
[Robinson 1985] Robinson, J.A.; McDonald, E.; Battersby, A.R. Biosynthesis of porphyrins and related macrocycles. Part 25. Synthesis of analogues of coproporphyrinogen-III and studies of their interaction with coproporphyrinogen-III oxidase from Euglena gracilis (1985), J. Chem. Soc. Perkin Trans. I, 1985, 1699-1709.
[Yoshinaga 1980a] Yoshinaga, T.; Sano, S. Coproporphyrinogen oxidase. I. Purification, properties, and activation by phospholipids (1980), J. Biol. Chem., 255, 4722-4726.
[Yoshinaga 1980b] Yoshinaga, T.; Sano, S. Coproporphyrinogen oxidase. II. Reaction mechanism and role of tyrosine residues on the activity (1980), J. Biol. Chem., 255, 4727-4731.
[Elder 1978c] Elder, G.H.; Evans, J.O. A radiochemical method for the measurement of coproporphyrinogen oxidase and the utilization of substrates other than coproporphyrinogen III by the enzyme from rat liver (1978), Biochem. J., 169, 205-214.
[Poulson 1974] Poulson, R.; Polglase, W.J. Aerobic and anaerobic coproporphyrinogenase activities in extracts from Saccharomyces cerevisiae. Purification and characterization (1974), J. Biol. Chem., 249, 6367-6371.
[Tait 1976] Tait, G.H. Coproporphyrinogenase activities in extracts of Rhodopseudomonas spheroids (1976), Biochem. J., 118, 28P-29P.
[Tait 1972] Tait, G.H. Coproporphyrinogenase activities in extracts of Rhodopseudomonas spheroids and Chromatium strain D (1972), Biochem. J., 128, 1159-1169.
[Hsu 1970] Hsu, W.P.; Miller, G.W. Coproporphyrinogenase in tobacco (Nicotiana tabacum L.) (1970), Biochem. J., 117, 215-220.
[Lash 2002a] Lash, T.D.; Keck, A.S.; Mani, U.N.; Jones, M.A. Unprecedented overmetabolism of a porphyrinogen substrate by coproporphyrinogen oxidase (2002), Bioorg. Med. Chem. Lett., 12, 1079-1082.
[Lash 2002b] Lash, T.D.; Kaprak, T.A.; Shen, L.; Jones, M.A. Metabolism of analogues of coproporphyrinogen-III with modified side chains: implications for binding at the active site of coproporphyrinogen oxidase (2002), Bioorg. Med. Chem. Lett., 12, 451-456.
[Jones 2004] Jones, M.A.; Taneja, M.; Xu, Y.; Chung, W.; Stob, C.M.; Lash, T.D. An effective chromatographic separation of chicken red blood cell coproporphyrinogen oxidase and uroporphyrinogen decarboxylase, two enzymes in heme biosynthesis (2004), Bioorg. Med. Chem. Lett., 14, 5559-5564.
[Susa 2002] Susa, S.; Daimon, M.; Ono, H.; Li, S.; Yoshida, T.; Kato, T. Heme inhibits the mitochondrial import of coproporphyrinogen oxidase. Comments (2002), Blood, 100, 4678-4679.
[Macieira 2003] Macieira, S.; Martins, B.M.; Huber, R. Oxygen-dependent coproporphyrinogen-III oxidase from Escherichia coli: one-step purification and biochemical characterisation (2003), FEMS Microbiol. Lett., 226, 31-37.
[Breckau 2003] Breckau, D.; Mahlitz, E.; Sauerwald, A.; Layer, G.; Jahn, D. Oxygen-dependent coproporphyrinogen III oxidase (HemF) from Escherichia coli is stimulated by manganese (2003), J. Biol. Chem., 278, 46625-46631.
[Phillips 2004] Phillips, J.D.; Whitby, F.G.; Warby, C.A.; Labbe, P.; Yang, C.; Pflugrath, J.W.; Ferrara, J.D.; Robinson, H.; Kushner, J.P.; Hill, C.P. Crystal structure of the oxygen-dependant coproporphyrinogen oxidase (Hem13p) of Saccharomyces cerevisiae (2004), J. Biol. Chem., 279, 38960-38968.
[Wiman 2002] Wiman, A.; Floderus, Y.; Harper, P. Two novel mutations and coexistence of the 991C>T and the 1339C>T mutation on a single allele in the coproporphyrinogen oxidase gene in Swedish patients with hereditary coproporphyria (2002), J. Hum. Genet., 47, 407-412.
[Santana 2002] Santana, M.A.; Tan, F.C.; Smith, A.G. Molecular characterization of coproporphyrinogen oxidase from Glycine max and Arabidopsis thaliana (2002), Plant Physiol. Biochem., 40, 289-298.
[Stephenson 2005] Stephenson, J.R.; Thomas, N.E.; Friesen, J.A.; Jones, M.A. Use of crosslinking to assess subunit interaction of recombinant human coproporphyrinogen oxidase (2005), Am. J. Biochem. Biotechnol., 1, 103-106.
[Layer 2005] Layer, G.; Kervio, E.; Morlock, G.; Heinz, D.W.; Jahn, D.; Retey, J.; Schubert, W.D. Structural and functional comparison of HemN to other radical SAM enzymes (2005), Biol. Chem., 386, 971-980.
[Cooper 2005a] Cooper, C.L.; Stob, C.M.; Jones, M.A.; Lash, T.D. Metabolism of pentacarboxylate porphyrinogens by highly purified human coproporphyrinogen oxidase: further evidence for the existence of an abnormal pathway for heme biosynthesis (2005), Bioorg. Med. Chem., 13, 6244-6251.
[Sinha 2006] Sinha, A.K.; Anand, S.; Ortel, B.J.; Chang, Y.; Mai, Z.; Hasan, T.; Maytin, E.V. Methotrexate used in combination with aminolaevulinic acid for photodynamic killing of prostate cancer cells (2006), Br. J. Cancer, 95, 485-495.
[Akagi 2006] Akagi, R.; Inoue, R.; Muranaka, S.; Tahara, T.; Taketani, S.; Anderson, K.E.; Phillips, J.D.; Sassa, S. Dual gene defects involving delta-aminolaevulinate dehydratase and coproporphyrinogen oxidase in a porphyria patient (2006), Br. J. Haematol., 132, 237-243.
[Blanco 2005] Blanco, M.; Becerra, M.; Gonzalez-Siso, M.I.; Cerdan, M.E. Functional characterization of KlHEM13, a hypoxic gene of Kluyveromyces lactis (2005), Can. J. Microbiol., 51, 241-249.
[Schmitt 2005] Schmitt, C.; Gouya, L.; Malonova, E.; Lamoril, J.; Camadro, J.M.; Flamme, M.; Rose, C.; Lyoumi, S.; Da Silva, V.; Boileau, C.; Grandchamp, B.; Beaumont, C.; Deybach, J.C.; Puy, H. Mutations in human CPO gene predict clinical expression of either hepatic hereditary coproporphyria or erythropoietic harderoporphyria (2005), Hum. Mol. Genet., 14, 3089-3098.
[Zeilstra-Ryalls 2006] Zeilstra-Ryalls, J.H.; Schornberg, K.L. Analysis of hemF gene function and expression in Rhodobacter sphaeroides 2.4.1 (2006), J. Bacteriol., 188, 801-804.
[Cooper 2005b] Cooper, C.L.; Lash, T.D.; Jones, M.A. Kinetic evaluation of human cloned coproporphyrinogen oxidase using a ring isomer of the natural substrate (2005), Med. Sci. Monit., 11, BR420-BR425.
[Gitter 2006] Gitter, S.J.; Cooper, C.L.; Friesen, J.A.; Jones, M.A. Investigation of the catalytic and structural roles of conserved histidines of human coproporphyrinogen oxidase using site-directed mutagenesis (2006), Med. Sci. Monit., 13, BR1-BR10.
[Stephenson 2007a] Stephenson, J.R.; Stacey, J.A.; Morgenthaler, J.B.; Friesen, J.A.; Lash, T.D.; Jones, M.A. Role of aspartate 400, arginine 262, and arginine 401 in the catalytic mechanism of human coproporphyrinogen oxidase (2007), Protein Sci., 16, 401-410.
[Wang 2008] Wang, Y.; Gatti, P.; Sadilek, M.; Scott, C.R.; Turecek, F.; Gelb, M.H. Direct assay of enzymes in heme biosynthesis for the detection of porphyrias by tandem mass spectrometry. Uroporphyrinogen decarboxylase and coproporphyrinogen III oxidase (2008), Anal. Chem., 80, 2599-2605.
[Silva 2008] Silva, P.J.; Ramos, M.J. A comparative density-functional study of the reaction mechanism of the O2-dependent coproporphyrinogen III oxidase (2008), Bioorg. Med. Chem., 16, 2726-2733.
[Morgenthaler 2008] Morgenthaler, J.B.; Barto, R.L.; Lash, T.D.; Jones, M.A. Use of di- and tripropionate substrate analogs to probe the active site of human recombinant coproporphyrinogen oxidase (2008), Med. Sci. Monit., 14, BR1-BR7.
[Bjoerkman 2006] Bjoerkman, L.; Vahter, M. A cascade analysis of the interaction of mercury and coproporphyrinogen oxidase (CPOX) polymorphism on the heme biosynthetic pathway and porphyrin production by Heyer et al. [Toxicol. Lett. 161 (2006) 159-166]. Comment (2007), Toxicol. Lett., 169, 91-92.
[Heyer 2006b] Heyer, N.J.; Bittner, A.C.; Echeverria, D.; Woods, J.S. A cascade analysis of the interaction of mercury and coproporphyrinogen oxidase (CPOX) polymorphism on the heme biosynthetic pathway and porphyrin production by Heyer et al. [Toxicol. Lett. 161 (2006) 159-166]. Reply (2007), Toxicol. Lett., 169, 93-94.
[Aurizi 2009] Aurizi, C.; Lupia Palmieri, G.; Barbieri, L.; Macri, A.; Sorge, F.; Usai, G.; Biolcati, G. Four novel mutations of the coproporphyrinogen III oxidase gene (2009), Cell. Mol. Biol., 55, 15-18.
[Li 2009] Li, T.; Woods, J.S. Cloning, expression, and biochemical properties of CPOX4, a genetic variant of coproporphyrinogen oxidase that affects susceptibility to mercury toxicity in humans (2009), Toxicol. Sci., 109, 228-236.
[Lash 2010] Lash, T.D.; Mani, U.N.; Keck, A.S.; Jones, M.A. Normal and abnormal heme biosynthesis. 6. Synthesis and metabolism of a series of monovinylporphyrinogens related to harderoporphyrinogen. Further insights into the oxidative decarboxylation of porphyrinogen substrates by coproporphyrinogen oxidase (2010), J. Org. Chem., 75, 3183-3192.
[Nagaraj 2010] Nagaraj, V.A.; Prasad, D.; Arumugam, R.; Rangarajan, P.N.; Padmanaban, G. Characterization of coproporphyrinogen III oxidase in Plasmodium falciparum cytosol (2010), Parasitol. Int., 59, 121-127.
[Goto 2010] Goto, T.; Aoki, R.; Minamizaki, K.; Fujita, Y. Functional differentiation of two analogous coproporphyrinogen III oxidases for heme and chlorophyll biosynthesis pathways in the cyanobacterium Synechocystis sp. PCC 6803 (2010), Plant Cell Physiol., 51, 650-663.
[Lash 2011] Lash, T.D.; Lamm, T.R.; Schaber, J.A.; Chung, W.H.; Johnson, E.K.; Jones, M.A. Normal and abnormal heme biosynthesis. Part 7. Synthesis and metabolism of coproporphyrinogen-III analogues with acetate or butyrate side chains on rings C and D. Development of a modified model for the active site of coproporphyrinogen oxidase (2011), Bioorg. Med. Chem., 19, 1492-1504.
[Labbe 1997] Labbe, P. Purification and properties of coproporphyrinogen III oxidase from yeast (1997), Methods Enzymol., 281, 367-378.
[Pratibha 2017] Pratibha, P.; Singh, S.K.; Srinivasan, R.; Bhat, S.R.; Sreenivasulu, Y. Gametophyte development needs mitochondrial coproporphyrinogen III oxidase function (2017), Plant Physiol., 174, 258-275 .
[Stephenson 2007b] Stephenson, J.R.; Stacey, J.A.; Morgenthaler, J.B.; Friesen, J.A.; Lash, T.D.; Jones, M.A. Role of aspartate 400, arginine 262, and arginine 401 in the catalytic mechanism of human coproporphyrinogen oxidase (2007), Protein Sci., 16, 401-410 .
[Skotnicova 2018] Skotnicova, P.; Sobotka, R.; Shepherd, M.; Hajek, J.; Hrouzek, P.; Tichy, M. The cyanobacterial protoporphyrinogen oxidase HemJ is a new b-type heme protein functionally coupled with coproporphyrinogen III oxidase (2018), J. Biol. Chem., 293, 12394-12404 .